TRNA-queuosine biosynthesis in Shewanella baltica (strain OS223)

Class: tRNA modification

Member: S-adenosylmethionine:tRNA ribosyltransferase-isomerase, gene queA (Sbal223_1569), UniProt B8EDJ6, EC 2.4.99.17
  7-aminomethyl-7-carbaguanosine(34) in tRNA + S-adenosyl-L-methionine = epoxyqueuosine(34) in tRNA + adenine + L-methionine + 2 H(+) [RHEA:32155]
  Location: Cytoplasm
  Evidence for the pathway: by sequence model
Member: NADPH-dependent 7-cyano-7-deazaguanine reductase, gene queF (Sbal223_2923), UniProt B8E7T7, EC 1.7.1.13
  7-aminomethyl-7-carbaguanine + 2 NADP(+) = 7-cyano-7-carbaguanine + 2 NADPH + 3 H(+) [RHEA:13409]
  Location: Cytoplasm
  Function: Catalyzes the NADPH-dependent reduction of 7-cyano-7-deazaguanine (preQ0) to 7-aminomethyl-7-deazaguanine (preQ1).
  Evidence for the pathway: by sequence model
Member: Queuine tRNA-ribosyltransferase, gene tgt (Sbal223_1570), UniProt B8EDJ7, EC 2.4.2.29
  7-aminomethyl-7-carbaguanine + guanosine(34) in tRNA = 7-aminomethyl-7-carbaguanosine(34) in tRNA + guanine [RHEA:24104]
  Cofactors: Zn(2+)
  Evidence for the pathway: by sequence model
